Organism: Rattus norvegicus
Source: PhosphoSitePlus regulatory sites

Modified sites with a known effect (1):
- K105 acetylation: NNKHSIDkVTSRWIP | domain Ras | process: cell growth, induced | note: increases mitochondrial transport and axon growth in DRG neurons | PMID 31068376

Protein: Rhot1 (ras homolog family member T1)
Protein type: EC 3.6.5.-; G protein; G protein, monomeric; G protein, monomeric, Rho; Hydrolase; Membrane protein, integral; Mitochondrial
UniProt: A1L1L6
